Curated chemical-gene interactions, Comparative Toxicogenomics Database
Organism: Homo sapiens

The compound results in increased secretion of protein:
- PRL (PMID 11925390)

Compound: pro-thyrotropin releasing hormone (MeSH C046418)
